Reaction: 6beta-hydroxy-syn-pimaradiene (MNXM147870) + Flavin (MNXM729101) + H2O (WATER) = 9beta-pimara-7,15-diene (MNXM1807) + Reduced flavin (MNXM728242) + O2 (MNXM735438)
Not balanced or not checked.
Compounds:
- 6beta-hydroxy-syn-pimaradiene (MNXM147870; metacycM:CPD-16670), C20H32O, charge 0, SMILES C=C[C@]1(C)CC[C@@H]2C(=C[C@@H](O)[C@H]3C(C)(C)CCC[C@]23C)C1
- Flavin (MNXM729101; seedM:cpd11630), C12H9N4O2*, charge 0, SMILES [*]N1C2=CC(C)=C(C)C=C2N=C2C(=O)NC(=O)N=C21
- H2O (WATER; mnx:WATER), H2O, charge 0, SMILES [H]O[H]
- 9beta-pimara-7,15-diene (MNXM1807; chebi:50067), C20H32, charge 0, SMILES C=C[C@]1(C)CC[C@@H]2C(=CC[C@H]3C(C)(C)CCC[C@]23C)C1
- Reduced flavin (MNXM728242; seedM:cpd21035), C12H11N4O2*, charge 0, SMILES [*]N1C2=CC(C)=C(C)C=C2NC2C(=O)NC(=O)N=C21
- O2 (MNXM735438; chebi:15379), O2, charge 0, SMILES O=O

The same reaction in each source database:
- ModelSEED: O2 + 9beta-Pimara-7,15-diene + Reduced flavin = H2O + H+ + Flavin + 6beta-hydroxy-9beta-pimara-7,15-diene

Names: syn-pimaradiene 6-hydroxylase

Source identifiers: ModelSEED rxn44072
MetaNetX MNXR185518
